RHEA:42152: an N-acyl-(4R)-4-hydroxysphinganine + a 1,2-diacyl-sn-glycero-3-phosphocholine = an N-acyl-(4R)-4-hydroxysphinganine-phosphocholine + a 1,2-diacyl-sn-glycerol

Left side:
- an N-acyl-(4R)-4-hydroxysphinganine [N-acylphytosphingosine]: CHEBI:31998; formula C19H38NO4R, charge 0; SMILES *C(=O)N[C@@H](CO)[C@H](O)[C@H](O)CCCCCCCCCCCCCC
- a 1,2-diacyl-sn-glycero-3-phosphocholine [1,2-diacyl-sn-glycero-3-phosphocholine]: CHEBI:57643; formula C10H18NO8PR2, charge 0; SMILES [1*]C(=O)OC[C@H](COP(=O)([O-])OCC[N+](C)(C)C)OC([2*])=O
Right side:
- an N-acyl-(4R)-4-hydroxysphinganine-phosphocholine [N-acylphytosphingosine-1-phosphocholine]: CHEBI:78651; formula C24H50N2O7PR, charge 0; SMILES *C(=O)N[C@@H](COP(=O)([O-])OCC[N+](C)(C)C)[C@H](O)[C@H](O)CCCCCCCCCCCCCC
- a 1,2-diacyl-sn-glycerol [1,2-diacyl-sn-glycerol]: CHEBI:17815; formula C5H6O5R2, charge 0; SMILES [1*]C(=O)OC[C@H](CO)OC([2*])=O
Reaction SMILES (left to right): *C(=O)N[C@@H](CO)[C@H](O)[C@H](O)CCCCCCCCCCCCCC.[1*]C(=O)OC[C@]([H])(COP(=O)([O-])OCC[N+](C)(C)C)OC([2*])=O>>*C(=O)N[C@@H](COP(=O)([O-])OCC[N+](C)(C)C)[C@H](O)[C@H](O)CCCCCCCCCCCCCC.[1*]C(=O)OC[C@H](CO)OC([2*])=O
Status: approved, chemically balanced.
Specific form of: an N-acyl-sphingoid base + a 1,2-diacyl-sn-glycero-3-phosphocholine = an N-(acyl)-sphingosylphosphocholine + a 1,2-diacyl-sn-glycerol (RHEA:81451)
General form of 1 reaction(s):
- N-hexadecanoyl-(4R)-hydroxysphinganine + a 1,2-diacyl-sn-glycero-3-phosphocholine = N-hexadecanoyl-(4R)-hydroxysphinganine-phosphocholine + a 1,2-diacyl-sn-glycerol (RHEA:42140)

Enzymes curated in Swiss-Prot (5 proteins, 4 organisms):
- Homo sapiens (Human): SGMS1, Phosphatidylcholine:ceramide cholinephosphotransferase 1 (Q86VZ5; physiological direction left-to-right and right-to-left; experimental; PMID:19454763, PMID:14685263); SGMS2, Phosphatidylcholine:ceramide cholinephosphotransferase 2 (Q8NHU3; physiological direction left-to-right and right-to-left; experimental; PMID:19454763, PMID:14685263)
- Macaca fascicularis (Crab-eating macaque) (Cynomolgus monkey): SGMS2, Phosphatidylcholine:ceramide cholinephosphotransferase 2 (Q4R763; physiological direction left-to-right and right-to-left; by similarity)
- Mus musculus (Mouse): Sgms2, Phosphatidylcholine:ceramide cholinephosphotransferase 2 (Q9D4B1; physiological direction left-to-right and right-to-left; by similarity)
- Rattus norvegicus (Rat): Sgms2, Phosphatidylcholine:ceramide cholinephosphotransferase 2 (Q4JM44; physiological direction left-to-right and right-to-left; by similarity)

Literature: PMID:19454763
